SynGO synapse annotation of Dnajc5
GO-CAM causal activity model. Organism: Mus musculus.
Rationale: The SV protein CSPalpha is not essential for synaptic transmission, but acts as a chaperone for SNAP-25 to regulate the synaptic vesicle cycle (i.e. SV recycling and SV priming). CSPalpha KO NMJ nerve terminals were analyzed by electrophysiology (Fig. 1) and they exhibit a reduction in the RRP due to a defect in vesicle priming (Fig. 1H) - probably due to a loss of SNAP-25 (Fig. 2). Measurements of Synapto-pHluorin (SpH) fluorescence in response to high-frequency trains of action potentials reveals an impairment of vesicle recycling/endocytosis in CSPalpha KO terminals (Fig.4-6).. Experimental description: Littermate offspring obtained from matings of the CSP-α-KO-spHtg line was used for experiments.

Annotated activities:
1. activity of Dnajc5 [PMID 22500637]
   part of: regulation of synaptic vesicle cycle (occurs in neuromuscular junction) [PMID 22500637]

Gene products: Dnajc5